An overview of pathways involved in mediating Cor and DDP-induced cellular effects
Cordycepin Reverses Cisplatin Resistance in Non-small Cell Lung Cancer by Activating AMPK and Inhibiting AKT Signaling Pathway. Xiao-Zhong Liao, et al. Front Cell Dev Biol. 2020;8:609285. PMC7843937, F8

An overview of pathways involved in mediating Cor and DDP-induced cellular effects. Cell proliferation or cell apoptosis will depend on the relative intensity of the signals generated and the crosstalk between the pathways involved.

Candidate Homo sapiens genes, from OCR of the figure and alias matching: MTOR, CASP3, CCND1
